Complex: High-throughput cluster 93
Organism: Saccharomyces cerevisiae S288C
Source: YHTP2008, clusters from affinity purification and mass spectrometry

Subunits:
1. DPB2
2. DPB3
3. DPB4
4. POL2

Related known complex: DNA polymerase epsilon (II)